Pathway figure: Highly‐Efficient Reusable [Silica@Iminophosphine‐FeII] Hybrids for Hydrogen Production via Formic Acid and Formaldehyde Dehydrogenation
Paper: Highly‐Efficient Reusable [Silica@Iminophosphine‐FeII] Hybrids for Hydrogen Production via Formic Acid and Formaldehyde Dehydrogenation. Konstantina Gravvani, et al. Chemistry. 2025 Feb 05;31(16). PMC11914938, S1

Caption: Synthesis pathway of [SiO₂@benzNP‐FeII] and [SiO₂@benzNHP‐FeII] catalysts for HCOOH and HCHO Dehydrogenation
